MLL3 regulates the CDKN2A tumor suppressor locus in liver cancer.
Source: Biofactoid, through Pathway Commons. Organism: Homo sapiens.
Genes (2): CDKN2A, KMT2C
These relations were computed from reaction records, so a cited paper may support only one of the underlying steps.

Network:
KMT2C controls expression of CDKN2A.